A mathematical model


Rules and equations
- d(V)/dt = (-(IK + ICa + IKCa + IKATP)) / Cm
- d(n)/dt = (ninf - n) / taun
- d(c)/dt = fcyt * (Jmem + Jer)
- d(cer)/dt = (-fer) * sigmaV * Jer
- d(fbp)/dt = lambda * (pfk / 1 - 0.5 * rgpdh)
- d(g6p)/dt = lambda * (Rgk * 1 - pfk / 1)
- d(adp)/dt = (atp - adp * exp(fback * (1 - c / r1))) / (taua * 1)
- IK = gK * n * (V - VK)
- IKCa = gKCa / (1 + (kd / c)^2) * (V - VK)
- ICa = gCa * minf * (V - VCa)
- minf = 1 / (1 + exp((-(20 + V)) / 12))
- ninf = 1 / (1 + exp((-(16 + V)) / 5))
- Jserca = Kserca * c
- Jleak = pleak * (cer - c)
- Jer = epser * (Jleak - Jserca) / lambdaer
- Jmem = -(alpha * ICa + kpmca * c)
- f6p = 0.3 * g6p
- rgpdh = 0.2 * sqrt(fbp / 1)
- rad = sqrt((adp - atot)^2 - 4 * adp^2) / 1
- atp = 0.5 * (atot - adp + rad * 1)
- amp = adp * adp / atp
- weight2 = atp^2 / (k4 * 1)
- topa2 = topa1
- bottom2 = bottom1 + weight2
- weight3 = f6p^2 / (k3 * 1)
- topa3 = topa2 + weight3
- bottom3 = bottom2 + weight3
- weight4 = (f6p * atp)^2 / (fatp * k3 * k4 * 1^2)
- topa4 = topa3 + weight4
- bottom4 = bottom3 + weight4
- weight5 = fbp / k2
- topa5 = topa4
- bottom5 = bottom4 + weight5
- weight6 = fbp * atp^2 / (k2 * k4 * fbt * 1)
- topa6 = topa5
- bottom6 = bottom5 + weight6
- weight7 = fbp * f6p^2 / (k2 * k3 * ffbp * 1)
- topa7 = topa6 + weight7
- bottom7 = bottom6 + weight7
- weight8 = fbp * f6p^2 * atp^2 / (k2 * k3 * k4 * ffbp * fbt * fatp * 1^2)
- topa8 = topa7 + weight8
- bottom8 = bottom7 + weight8
- weight9 = amp / k1
- topa9 = topa8
- bottom9 = bottom8 + weight9
- weight10 = amp * atp^2 / (k1 * k4 * fmt * 1)
- topa10 = topa9
- bottom10 = bottom9 + weight10
- weight11 = amp * f6p^2 / (k1 * k3 * famp * 1)
- topa11 = topa10 + weight11
- bottom11 = bottom10 + weight11
- weight12 = amp * f6p^2 * atp^2 / (k1 * k3 * k4 * famp * fmt * fatp * 1^2)
- topa12 = topa11 + weight12
- bottom12 = bottom11 + weight12
- weight13 = amp * fbp / (k1 * k2)
- topa13 = topa12
- bottom13 = bottom12 + weight13
- weight14 = amp * fbp * atp^2 / (k1 * k2 * k4 * fbt * fmt * 1)
- topa14 = topa13
- bottom14 = bottom13 + weight14
- weight15 = amp * fbp * f6p^2 / (k1 * k2 * k3 * ffbp * famp * 1)
- topa15 = topa14
- bottom15 = bottom14 + weight15
- topb = weight15
- weight16 = amp * fbp * f6p^2 * atp^2 / (k1 * k2 * k3 * k4 * ffbp * famp * fbt * fmt * fatp * 1^2)
- topa16 = topa15 + weight16
- bottom16 = bottom15 + weight16
- mgadp = 0.165 * adp
- adp3m = 0.135 * adp
- atp4m = 0.05 * atp
- topo = 0.08 * (1 + 2 * mgadp / (kdd * 1)) + 0.89 * (mgadp / (kdd * 1))^2
- bottomo = (1 + mgadp / (kdd * 1))^2 * (1 + adp3m / (ktd * 1) + atp4m / (ktt * 1))
- katpo = topo / bottomo
- IKATP = gkatpbar * katpo * (V - VK)
- fback = r + y
- y = vg * rgpdh / (kg + rgpdh)
- ratio = atp / adp
- pfk = 1 * (pfkbas * cat * topa16 + cat * topb) / bottom16

Parameters
V = -60; Cm = 5300; gK = 2700; n = 0; gKCa = 100; kd = 0.5; gCa = 1000; VCa = 25; taun = 20; c = 0.1; cer = 185; fcyt = 0.01
fer = 0.01; sigmaV = 31; pleak = 0.0002; Kserca = 0.4; lambdaer = 1; epser = 1; alpha = 4.5e-06; kpmca = 0.2; Rgk = 0.2; atot = 3000; pfkbas = 0.06; lambda = 0.005
g6p = 200; fbp = 40; bottom1 = 1; topa1 = 0; k1 = 30; k2 = 1; k3 = 50000; k4 = 1000; cat = 2; famp = 0.02; fatp = 20; ffbp = 0.2
fbt = 20; fmt = 20; VK = -75; gkatpbar = 27000; kdd = 17; ktd = 26; ktt = 1; adp = 780; taua = 300000; r1 = 0.35; r = 1; vg = 2.2
kg = 10

This is Bertram2004_PancreaticBetaCell_modelA (BioModels MODEL1006230071).

Publication: PMID 15347584

This a model from the article:
Calcium and glycolysis mediate multiple bursting modes in pancreatic islets.
Bertram R, Satin L, Zhang M, Smolen P, Sherman A. Biophys J 2004 Nov;87(5):3074-87 15347584 ,
Abstract:
Pancreatic islets of Langerhans produce bursts of electrical activity when exposed to stimulatory glucose levels. These bursts often have a regular repeating pattern, with a period of 10-60 s. In some cases, however, the bursts are episodic, clustered into bursts of bursts, which we call compound bursting. Consistent with this are recordings of free Ca2+ concentration, oxygen consumption, mitochondrial membrane potential, and intraislet glucose levels that exhibit very slow oscillations, with faster oscillations superimposed. We describe a new mathematical model of the pancreatic beta-cell that can account for these multimodal patterns. The model includes the feedback of cytosolic Ca2+ onto ion channels that can account for bursting, and a metabolic subsystem that is capable of producing slow oscillations driven by oscillations in glycolysis. This slow rhythm is responsible for the slow mode of compound bursting in the model. We also show that it is possible for glycolytic oscillations alone to drive a very slow form of bursting, which we call "glycolytic bursting." Finally, the model predicts that there is bistability between stationary and oscillatory glycolysis for a range of parameter values. We provide experimental support for this model prediction. Overall, the model can account for a diversity of islet behaviors described in the literature over the past 20 years.
This model was taken from the CellML repository and automatically converted to SBML.
The original model was: Bertram R, Satin L, Zhang M, Smolen P, Sherman A. (2004) - version=1.0
The original CellML model was created by:
Catherine Lloyd
The University of Auckland